Ortholog: bacitracin transport system permease protein
KEGG ortholog K11632
Symbol: bceB, vraE

Pathways
  ABC transporters (map02010)
  Two-component system (map02020)

Functional classification
  KEGG Orthology (KO) > Brite Hierarchies > Protein families: signaling and cellular processes > Transporters
  Transporters > ABC transporters, prokaryotic type > ABC-2 type and other transporters > Bacitracin transporter

Genes in model organisms
  Bacillus subtilis subsp. subtilis 168: bceB

Cross-references
  COG: COG0577
  TC: 3.A.1.134

References
  Ohki R et al. The BceRS two-component regulatory system induces expression of the bacitracin transporter, BceAB, in Bacillus subtilis. Mol Microbiol 49:1135-44 (2003) PMID:12890034 [Bacillus]
  Li M et al. The antimicrobial peptide-sensing system aps of Staphylococcus aureus. Mol Microbiol 66:1136-47 (2007) doi:10.1111/j.1365-2958.2007.05986.x
